PIGH (Homo sapiens): relations recorded in Comparative Toxicogenomics Database
This database curates links between chemicals and genes. Its gene-to-gene pairs are inferred by rule, often only because both genes are linked to the same chemical, so the cited papers may not show a direct effect.

PIGH has its expression controlled by INS [PMID 28628672]; NOG [PMID 27188386].
PIGH has its state changed by ABCC1 [PMID 12018890, 23052202, 26598702]; AQP9 [PMID 15336539, 16968895, 19100828, 23563754, 25953102, 26598702]; CSF3 [PMID 22940758, 26598702]; SLC2A1 [PMID 17064664, 26598702].
PIGH is affected by 2,3,7,8-tetrachlorodibenzodioxine [PMID 11007951]; 3-isobutyl-1-methyl-7H-xanthine [PMID 28628672]; Arsenic Trioxide [PMID 26598702]; Vitamin E [PMID 19244175]; all-trans-retinoic acid [PMID 33167477]; bisphenol A [PMID 28628672, 31601247]; cadmium atom [PMID 24376830]; carbamazepine [PMID 25979313]; cycloheximide [PMID 11007951]; cytarabine [PMID 21198554]; dexamethasone [PMID 28628672]; dicrotophos [PMID 28302478]; dorsomorphin [PMID 27188386]; doxorubicin [PMID 29803840]; entinostat [PMID 27188386]; ethyl methanesulfonate [PMID 23649840]; indometacin [PMID 28628672]; methyl methanesulfonate [PMID 23649840]; sodium arsenite [PMID 21457566]; sunitinib [PMID 31533062]; urethane [PMID 28818685]; valproic acid [PMID 23179753, 24935251, 25979313, 26272509, 27188386, 28001369 and 1 more].